Organism: Staphylococcus epidermidis (strain ATCC 35984 / DSM 28319 / BCRC 17069 / CCUG 31568 / BM 3577 / RP62A)

Sub-pathway: ppGpp from GTP
Step 1 of 2: GTP pyrophosphokinase, gene relA (SERP1196), UniProt Q5HNR8, EC 2.7.6.5
  GTP + ATP = guanosine 3'-diphosphate 5'-triphosphate + AMP [RHEA:22088]

Pathway: ppGpp biosynthesis (purine metabolism) in Staphylococcus epidermidis (strain ATCC 35984 / DSM 28319 / BCRC 17069 / CCUG 31568 / BM 3577 / RP62A).
